CT75 (Homo sapiens): relations recorded in Comparative Toxicogenomics Database

CT75 is affected by S-(1,2-dichlorovinyl)-L-cysteine [PMID 35811015]; lipopolysaccharide [PMID 35811015].